Organism: Homo sapiens
Location: Isoform 2:Secreted (Potential)
General function: Involved in calcium ion binding
Specific function: Potential calcium-dependent cell-adhesion protein. May be involved in the establishment and maintenance of specific neuronal connections in the brain
Domains: Cadherin (PF00028), Cadherin_2 (PF08266)

Associated metabolites:
Calcium

Gene Ontology:
Component: cell part; membrane; plasma membrane
Function: ion binding; cation binding; metal ion binding; binding; calcium ion binding
Process: cellular process; cell adhesion; cell-cell adhesion; homophilic cell adhesion

References:
PMID 15489334, PMID 15372022, PMID 10380929

Protein: Protocadherin alpha-10 (gene PCDHA10, UniProt Q9Y5I2, HMDBP07887, locus 5q31); also called PCDH-alpha-10